PP-Dol(-a1)GlcNAc(4-b1)GlcNAc(4-b1)Man[(6-a1)Man[(6-a1)Man(2-a1)Man](3-a1)Man(2-a1)Man](3-a1)Man(2-a1)Man(2-a1)Man(3-a1)Glc(3-a1)Glc (cpd30293) in ModelSEED biochemistry

Formed in:
- Dolichyl beta-D-glucosyl phosphate + PP-Dol(-a1)GlcNAc(4-b1)GlcNAc(4-b1)Man[(6-a1)Man[(6-a1)Man(2-a1)Man](3-a1)Man(2-a1)Man](3-a1)Man(2-a1)Man(2-a1)Man(3-a1)Glc <=> H+ + Dolichyl phosphate + PP-Dol(-a1)GlcNAc(4-b1)GlcNAc(4-b1)Man[(6-a1)Man[(6-a1)Man(2-a1)Man](3-a1)Man(2-a1)Man](3-a1)Man(2-a1)Man(2-a1)Man(3-a1)Glc(3-a1)Glc (rxn35289)
Consumed in:
- Dolichyl beta-D-glucosyl phosphate + PP-Dol(-a1)GlcNAc(4-b1)GlcNAc(4-b1)Man[(6-a1)Man[(6-a1)Man(2-a1)Man](3-a1)Man(2-a1)Man](3-a1)Man(2-a1)Man(2-a1)Man(3-a1)Glc(3-a1)Glc <=> H+ + Dolichyl phosphate + PP-Dol(-a1)GlcNAc(4-b1)GlcNAc(4-b1)Man[(6-a1)Man[(6-a1)Man(2-a1)Man](3-a1)Man(2-a1)Man](3-a1)Man(2-a1)Man(2-a1)Man(3-a1)Glc(3-a1)Glc(2-a1)Glc (rxn35290)